A KEGG ortholog group

## Reactions catalysed
- 2 GTP <=> 3',5'-Cyclic diGMP + 2 Diphosphate (R08057)

## Functional classification
- KEGG Orthology (KO) > Not Included in Pathway or Brite > Unclassified: metabolism > Enzymes with EC numbers
- Enzymes > 2. Transferases > 2.7  Transferring phosphorus-containing groups > 2.7.7  Nucleotidyltransferases > 2.7.7.65  this ortholog

This ortholog is diguanylate cyclase.
KEGG ortholog K13069
EC: 2.7.7.65

## Genes in model organisms
- Escherichia coli K-12 MG1655: dosC, dgcZ, dgcP

## Cross-references
- COG: COG2199
- GO: 0052621

## References
- Ryjenkov DA et al. Cyclic diguanylate is a ubiquitous signaling molecule in bacteria: insights into biochemistry of the GGDEF protein domain. J Bacteriol 187:1792-8 (2005) doi:10.1128/JB.187.5.1792-1798.2005
- Mendez-Ortiz MM et al. Genome-wide transcriptional profile of Escherichia coli in response to high levels of the second messenger 3',5'-cyclic diguanylic acid. J Biol Chem 281:8090-9 (2006) doi:10.1074/jbc.M510701200
- Boehm A et al. Second messenger signalling governs Escherichia coli biofilm induction upon ribosomal stress. Mol Microbiol 72:1500-16 (2009) doi:10.1111/j.1365-2958.2009.06739.x
